Type: synthetic organic, approved drug

Targets:
- S1P1 receptor [S1PR1] (agonist, selective; pEC50 9.8; human; PMID 18708635, 26990079)
- S1P1 receptor [S1PR1] (agonist, selective; pEC50 9.4; human; PMID 26990079)
- S1P1 receptor [S1PR1] (agonist; pEC50 9.5; human; PMID 31805144)
- S1P2 receptor [S1PR2] (agonist; pEC50 5.0; human; PMID 26990079)
- S1P3 receptor [S1PR3] (agonist; pEC50 5.0; human; PMID 26990079)
- S1P4 receptor [S1PR4] (agonist; pEC50 5.1; human; PMID 26990079)
- S1P5 receptor [S1PR5] (agonist; pEC50 7.3; human)
- S1P5 receptor [S1PR5] (agonist, selective; pEC50 8.0; human; PMID 26990079)

Ligand: ozanimod